TRIP12 (thyroid hormone receptor interactor 12)
Signalling relations curated in SPIKE. Organism: Homo sapiens.

- Upstream: ATM regulates (effect not stated) TRIP12 by phosphorylation [Matsuoka 2007, PMID 17525332]
- Interacts with: CELSR3 (Y2H) [PMID 17145710]; CLSTN1 (Y2H) [PMID 17145710]; SLAMF7 (Y2H) [PMID 12421765]; ATF7IP (Y2H) [PMID 15231748]; SMAD9 (Y2H) [PMID 15231748]; CARNS1 (Y2H) [PMID 12421765]; CFTR (Y2H) [PMID 17145710]